phosphatidylserine biosynthesis II
Source: HumanCyc, through Pathway Commons. Organism: Homo sapiens.
These relations were computed from reaction records, so a cited paper may support only one of the underlying steps.

Relations between its molecules:
Each of 3-sn-phosphatidyl-L-serine, phosphatidylethanolamine, ethanolaminium(1+) is consumed under control of PTDSS2 [PMID 19014349].
L-serine zwitterion is consumed under control of PTDSS2 [PMID 9642289, 19014349].
Each of 3-sn-phosphatidyl-L-serine, ethanolaminium(1+) is used to produce L-serine zwitterion, phosphatidylethanolamine.
phosphatidylethanolamine is used to produce 3-sn-phosphatidyl-L-serine, ethanolaminium(1+).
L-serine zwitterion is used to produce 3-sn-phosphatidyl-L-serine [PMID 9642289, 19014349]; ethanolaminium(1+).
PTDSS2 controls production of 3-sn-phosphatidyl-L-serine [PMID 9642289, 19014349]; L-serine zwitterion, ethanolaminium(1+), phosphatidylethanolamine [PMID 19014349].
3-sn-phosphatidyl-L-serine reacts with ethanolaminium(1+).
phosphatidylethanolamine reacts with L-serine zwitterion.

Genes (1): PTDSS2
Small molecules (4): 3-sn-phosphatidyl-L-serine; L-serine zwitterion; ethanolaminium(1+); phosphatidylethanolamine